# C1b-C1c:*-C6a:C1b+C5a-C1b+C5a
KEGG reaction class RC00626 (atom-type changes at the reaction centre, the different atoms and the matched atoms)

Substrate-product pairs:
2-Oxoadipate / Oxaloglutarate
Very-long-chain acyl-CoA / Very-long-chain alpha-carboxyacyl-CoA
2-Oxoglutarate / Oxalosuccinate
Butanoyl-CoA / (2S)-Ethylmalonyl-CoA

Reactions:
Oxaloglutarate <=> 2-Oxoadipate + CO2 (R01936)
ATP + Very-long-chain acyl-CoA + HCO3- <=> ADP + Orthophosphate + Very-long-chain alpha-carboxyacyl-CoA (R13256)
ATP + 2-Oxoglutarate + HCO3- <=> ADP + Orthophosphate + Oxalosuccinate (R08201)
(2S)-Ethylmalonyl-CoA <=> Butanoyl-CoA + CO2 (R09958)
ATP + HCO3- + Butanoyl-CoA + H+ <=> ADP + Orthophosphate + (2S)-Ethylmalonyl-CoA (R08924)
Oxalosuccinate <=> 2-Oxoglutarate + CO2 (R00268)

Pathways:
Citrate cycle (TCA cycle) (rn00020)
Mycolic acid biosynthesis (rn00074)
Metabolic pathways (rn01100)
Biosynthesis of secondary metabolites (rn01110)
Microbial metabolism in diverse environments (rn01120)
2-Oxocarboxylic acid metabolism (rn01210)

Orthologs:
isocitrate dehydrogenase [EC:1.1.1.42] (K00031)
homoisocitrate dehydrogenase [EC:1.1.1.87] (K05824)
methanogen homoisocitrate dehydrogenase [EC:1.1.1.87 1.1.1.-] (K10978)
acetyl-CoA/propionyl-CoA/long-chain acyl-CoA carboxylase, biotin carboxylase, biotin carboxyl carrier protein [EC:6.4.1.2 6.4.1.3 6.4.1.- 6.3.4.14] (K11263)
isocitrate--homoisocitrate dehydrogenase [EC:1.1.1.286] (K17753)
long-chain acyl-CoA carboxylase carboxyl transferase subunit [EC:6.4.1.- 2.1.3.-] (K27093)
propionyl-CoA/long-chain acyl-CoA carboxylase carboxyl transferase subunit [EC:6.4.1.3 6.4.1.- 2.1.3.15] (K27094)
acyl-CoA carboxylase epsilon subunit (K27095)
